PrpR regulon
Glaciecola sp. HTCC2999, RegPrecise 3

Biological process: Methylcitrate utilization
Effector: 2-methylcitrate
Regulator family: GntR/Others
Regulator locus tag: GHTCC_010100001200
Regulog: PrpR - Alteromonadales
Regulator type: Transcription factor
Regulation mode: repressor
Size: 5 genes in 1 operons
Method: comparative genomics reconstruction; positions are relative to the first gene's start codon

Regulated operons:
- prpR-prpB-prpC-acnD-prpF. Sites: GTTGTCGACAAT at -91 (score 5.4); ATTGTCGACAAT at -39 (score 5.8). Genes: prpR (GHTCC_010100001200): Propionate catabolism transcriptional regulator, GntR family; prpB (GHTCC_010100001195): Methylisocitrate lyase (EC 4.1.3.30); prpC (GHTCC_010100001190): 2-methylcitrate synthase (EC 2.3.3.5); acnD (GHTCC_010100001185): Aconitate hydratase, predicted 2-methylcitrate dehydratase FeS dependent (EC 4.2.1.79); prpF (GHTCC_010100001180): Aconitase accessory protein PrpF.
